TRIM-mediated regulation of the TLR signaling pathway
To TRIM the Immunity: From Innate to Adaptive Immunity. Wenyong Yang, et al. Front Immunol. 2020;11:02157. PMC7578260, F2

Schematic diagram of TRIM-mediated regulation of the TLR signaling pathway. The TLR signaling is divided into two distinct pathways: the MyD88- and TRIF-dependent pathways. In the MyD88-dependent pathway, activated MyD88 recruits and further activates the IRAK1 kinase complex, which then recruits TRAF6, an E3 ligase that undergoes auto-ubiquitination and mediates the recruitment and auto-phosphorylation of TAK1 complex. Activated TAK1 promotes IκBα phosphorylation, which leads to the degradation of IκBα, and releases NF-κB p50/p65 subunits into nuclear, promote the production of a subset of proinflammatory cytokines. In the TRIF-dependent pathway, activated TRIF recruits TRAF3, an E3 ligase that mediates the activation of TBK1, leading to the phosphorylation and dimerization of IRF3 to promote the production of IFN-I. This figure overviews the known TRIM proteins that regulate the TLR signaling pathway, in which the TRIMs promoting TLR signaling are indicated in green, whereas those suppressing TLR signaling are indicated in red.

Candidate Homo sapiens genes, from OCR of the figure and alias matching: TRIM62, MYD88, MAL, TLR3, TLR4, TRIM38, TRIM56, IRAK4, IRAK1, IRAK2, TRAF6, TRAF3, TRIM23, TAB3, TRIM22, TRIM21, TRIM8, TRIM40, TRIM13, TRIM29, TRIM27, TRIM6, TRIM9, IRF3, IRF7, PIN1, TRIM28
Candidate Mus musculus genes, from OCR of the figure and alias matching: Trim62, Myd88, Mal, Tlr3, Tlr4, Trim38, Trim56, Irak4, Irak1, Irak2, Traf6, Trim12c, Traf3, Trim23, Tab3, Trim21, Trim8, Trim40, Trim13, Trim29, Trim27, Trim6, Trim9, Irf3, Irf7, Pin1, Trim28, Ifna
